RAG2: pathway-derived functional interactions
Reactome functional interaction network. Organism: Homo sapiens.

RAG2 is acted on by [activation] BRWD1, H3C1, H3C15.
RAG2 is acted on by [expression control] LEF1, MYB, PAX5, SP1.
RAG2 is functionally linked, without direction, to [same complex] RAG1.